Left side:
- UDP-beta-L-arabinopyranose [UDP-β-L-arabinopyranose(2−)] (inside): CHEBI:61457; formula C14H20N2O16P2, charge -2; SMILES O=c1ccn([C@@H]2O[C@H](COP(=O)([O-])OP(=O)([O-])O[C@H]3OC[C@H](O)[C@H](O)[C@H]3O)[C@@H](O)[C@H]2O)c(=O)[nH]1
- UMP [uridine 5'-monophosphate(2−)] (outside): CHEBI:57865; formula C9H11N2O9P, charge -2; SMILES O=c1ccn([C@@H]2O[C@H](COP(=O)([O-])[O-])[C@@H](O)[C@H]2O)c(=O)[nH]1
Right side:
- UDP-beta-L-arabinopyranose [UDP-β-L-arabinopyranose(2−)] (outside): CHEBI:61457; formula C14H20N2O16P2, charge -2; SMILES O=c1ccn([C@@H]2O[C@H](COP(=O)([O-])OP(=O)([O-])O[C@H]3OC[C@H](O)[C@H](O)[C@H]3O)[C@@H](O)[C@H]2O)c(=O)[nH]1
- UMP [uridine 5'-monophosphate(2−)] (inside): CHEBI:57865; formula C9H11N2O9P, charge -2; SMILES O=c1ccn([C@@H]2O[C@H](COP(=O)([O-])[O-])[C@@H](O)[C@H]2O)c(=O)[nH]1
Reaction SMILES (left to right): O=C1C=CN([C@@H]2O[C@H](COP(=O)([O-])OP(=O)([O-])O[C@H]3OC[C@H](O)[C@H](O)[C@H]3O)[C@@H](O)[C@H]2O)C(=O)N1.O=C1C=CN([C@@H]2O[C@H](COP(=O)([O-])[O-])[C@@H](O)[C@H]2O)C(=O)N1>>O=C1C=CN([C@@H]2O[C@H](COP(=O)([O-])OP(=O)([O-])O[C@H]3OC[C@H](O)[C@H](O)[C@H]3O)[C@@H](O)[C@H]2O)C(=O)N1.O=C1C=CN([C@@H]2O[C@H](COP(=O)([O-])[O-])[C@@H](O)[C@H]2O)C(=O)N1
Status: approved, transport across a membrane, chemically balanced.

Enzymes curated in Swiss-Prot (2 proteins, 2 organisms):
- Homo sapiens (Human): SLC35D1, Nucleotide sugar transporter SLC35D1 (Q9NTN3; experimental; PMID:31423530)
- Mus musculus (Mouse): Slc35d1, Nucleotide sugar transporter SLC35D1 (A2AKQ0; by similarity)

Literature: PMID:31423530

These participants make up RHEA:74671: UDP-beta-L-arabinopyranose(in) + UMP(out) = UDP-beta-L-arabinopyranose(out) + UMP(in)
